Organism: Bos taurus
Type: enzyme
General function: Involved in glucose transmembrane transporter activity

Associated metabolites:
D-Glucose; Sodium

Protein: Putative sodium-glucose cotransporter (gene sglt1, UniProt Q9TTR6, BMDBP02149)